A drug

[Properties]
- Component: Emtricitabine, (Tenofovir disoproxil fumarate | Tenofovir disoproxil phosphate)

[Efficacy]
- Antiviral

[Diseases]
- HIV-1 infection

[Targets]
- HIV-1 reverse transcriptase

[Pathways of the targets]
- Viral genome structure (ko03230)
- Viral replication (ko03240)
- Viral life cycle - HIV-1 (ko03250)

[Class]
- Antiviral
- DG01890  Nucleoside reverse transcriptase inhibitor (NRTI)
- DG03107  Anti-HIV agent

Name of this drug: Emtricitabine and tenofovir disoproxil
KEGG drug D02297
Also called: Truvada (TN)

[Products]
- EMTRICITABINE AND TENOFOVIR DISOPROXIL FUMARATE (A-S Medication Solutions), EMTRICITABINE AND TENOFOVIR DISOPROXIL FUMARATE (A-S Medication Solutions), EMTRICITABINE AND TENOFOVIR DISOPROXIL FUMARATE (American Health Packaging), EMTRICITABINE AND TENOFOVIR DISOPROXIL FUMARATE (Amneal Pharmaceuticals NY LLC), EMTRICITABINE AND TENOFOVIR DISOPROXIL FUMARATE (Amneal Pharmaceuticals NY LLC), EMTRICITABINE AND TENOFOVIR DISOPROXIL FUMARATE (Aurobindo Pharma Limited), EMTRICITABINE AND TENOFOVIR DISOPROXIL FUMARATE (Aurobindo Pharma Limited), EMTRICITABINE AND TENOFOVIR DISOPROXIL FUMARATE (AvKARE), EMTRICITABINE AND TENOFOVIR DISOPROXIL FUMARATE (Bryant Ranch Prepack), EMTRICITABINE AND TENOFOVIR DISOPROXIL FUMARATE (Camber Pharmaceuticals), EMTRICITABINE AND TENOFOVIR DISOPROXIL FUMARATE (Cipla USA), EMTRICITABINE AND TENOFOVIR DISOPROXIL FUMARATE (Cipla USA), EMTRICITABINE AND TENOFOVIR DISOPROXIL FUMARATE (DirectRx), EMTRICITABINE AND TENOFOVIR DISOPROXIL FUMARATE (Exelan Pharmaceuticals), EMTRICITABINE AND TENOFOVIR DISOPROXIL FUMARATE (Golden State Medical Supply), EMTRICITABINE AND TENOFOVIR DISOPROXIL FUMARATE (Laurus Labs Limited), EMTRICITABINE AND TENOFOVIR DISOPROXIL FUMARATE (Lupin Pharmaceuticals), EMTRICITABINE AND TENOFOVIR DISOPROXIL FUMARATE (Macleods Pharmaceuticals Limited), EMTRICITABINE AND TENOFOVIR DISOPROXIL FUMARATE (Major Pharmaceuticals), EMTRICITABINE AND TENOFOVIR DISOPROXIL FUMARATE (Mylan Pharmaceuticals), EMTRICITABINE AND TENOFOVIR DISOPROXIL FUMARATE (NorthStar RxLLC), EMTRICITABINE AND TENOFOVIR DISOPROXIL FUMARATE (NuCare Pharmaceuticals), EMTRICITABINE AND TENOFOVIR DISOPROXIL FUMARATE (NuCare Pharmaceuticals), EMTRICITABINE AND TENOFOVIR DISOPROXIL FUMARATE (Proficient Rx LP), EMTRICITABINE AND TENOFOVIR DISOPROXIL FUMARATE (Proficient Rx LP), EMTRICITABINE AND TENOFOVIR DISOPROXIL FUMARATE (QUALLENT PHARMACEUTICALS HEALTH LLC), EMTRICITABINE AND TENOFOVIR DISOPROXIL FUMARATE (Redpharm Drug), EMTRICITABINE AND TENOFOVIR DISOPROXIL FUMARATE (Strides Pharma Science Limited), EMTRICITABINE AND TENOFOVIR DISOPROXIL FUMARATE (Strides Pharma), EMTRICITABINE AND TENOFOVIR DISOPROXIL FUMARATE (Teva Pharmaceuticals USA), EMTRICITABINE AND TENOFOVIR DISOPROXIL FUMARATE (Zydus Lifesciences Limited), EMTRICITABINE AND TENOFOVIR DISOPROXIL FUMARATE (Zydus Pharmaceuticals USA), EMTRICITABINE/TDF (Direct_Rx)

[Classification]
- Anatomical Therapeutic Chemical (ATC) classification > J ANTIINFECTIVES FOR SYSTEMIC USE > J05 ANTIVIRALS FOR SYSTEMIC USE > J05A DIRECT ACTING ANTIVIRALS > J05AR Antivirals for treatment of HIV infections, combinations > J05AR03 Tenofovir disoproxil and emtricitabine
- USP drug classification > Antivirals > Anti-HIV Combinations > Emtricitabine/ Tenofovir Disoproxil Fumarate
- Therapeutic category of drugs in Japan > 6  Agents against pathologic organisms and parasites > 62  Chemotherapeutics > 625  Antivirals > 6250  Antivirals
- Drug groups > Antiviral > DG01890  Nucleoside reverse transcriptase inhibitor (NRTI)
- Drug groups > Antiviral > DG03107  Anti-HIV agent
- Drug classes > Antiviral > DG03107  Anti-HIV agent
- Antimicrobials > Antivirals > Genome replication inhibitor > HIV reverse transcriptase inhibitor
- New drug approvals in Europe [br08329.html] > European public assessment reports (EPAR) authorised medicine
- New drug approvals in Japan [br08318.html] > Drugs with new active ingredients

[Comment]
- Therapeutic category: 6250
- ATC code: J05AR03
- Product: D02297<JP/US>

[Cross-references]
- PubChem: 7849356
